Reaction: linoelaidic acid (MNXM1108070) [side 1] + H(+) (MNXM1) [side 2] + ADP (MNXM40333) [side 2] + phosphate (MNXM9) [side 2] = linoelaidic acid (MNXM1108070) [side 2] + ATP (MNXM3) [side 2] + H2O (WATER) [side 2]
Mass and charge balanced. Transport between compartments.

The same reaction in each source database:
- BiGG: ADP C10H12N5O10P2 [cytosol] + H+ [cytosol] + Phosphate [cytosol] + Linoelaidic acid (all trans C18:2) [extracellular] = ATP C10H12N5O13P3 [cytosol] + H2O H2O [cytosol] + Linoelaidic acid (all trans C18:2) [cytosol]
- VMH: Water [cytosol] + ATP [cytosol] + linoelaidic acid (all trans C18:2) [cytosol] => h [cytosol] + ADP [cytosol] + hydrogenphosphate [cytosol] + linoelaidic acid (all trans C18:2) [extracellular]

Names: HMR 0277

Source identifiers: BiGG HMR_0277, VMH HMR_0277
MetaNetX MNXR158290
